# Mocetinostat dihydrobromide (USAN)
KEGG drug D09357

## Properties
* Formula: C23H20N6O. 2HBr
* Exact mass: 556.0222
* Mol weight: 558.2684

## Efficacy
* Antineoplastic, Histone deacetylase inhibitor

## Targets
* HDAC1

## Pathways of the targets
* Cell cycle
* Notch signaling pathway
* Pathways in cancer

## Classification
* Target-based classification of drugs > Enzymes > Hydrolases > histone deacetylase 1 (HDAC1) > Mocetinostat

## Comment
* Chemical group:

## Cross-references
* CAS:
* 944537-89-7
* PubChem:
* ChEMBL:
* LigandBox:
